N-(6-(2-aminophenylamino)-6-oxohexyl)-4-methylbenzamide
Rattus norvegicus, Comparative Toxicogenomics Database, MeSH C000615636

N-(6-(2-aminophenylamino)-6-oxohexyl)-4-methylbenzamide results in increased activity of protein:
- Cyp1a1 (PMID 39580082)
